Pathway figure: DNA Damage Stress Response and Follicle Activation: Signaling Routes of Mammalian Ovarian Reserve
Paper: DNA Damage Stress Response and Follicle Activation: Signaling Routes of Mammalian Ovarian Reserve. Stefania Gonfloni, et al. Int J Mol Sci. 2022 Nov;23(22):14379. PMC9693393, F1
Possible Homo sapiens genes, matched automatically to the figure's text: PTEN, TSC1, TSC2, KIT, PDK1, MST1, SAV1, LAT2
Possible Mus musculus genes, matched automatically to the figure's text: Pten, Kitl, Tsc1, Tsc2, Kit, Pdk1, Mst1, Sav1, Lat2

Caption: PI3K-PTEN-AKT-FOXO3-mTOR and the Hippo signaling pathways as primary regulators of primordial follicle activation. At the top of the figure, the female reproductive system (ovary and follicle enlarged) is shown, as well as a schematic representation of follicle activation steps. In the PI3K/AKT pathway, PI3K is activated by the binding of the KIT ligand (KITL), released by pre-granulosa cells (GCs) to the KIT/tyrosine kinase receptor on the oocyte. PI3K phosphorylates PIP2 into PIP3, promoting PDK1 recruitment to the membrane. In turn, PDK1 activates Akt, which moves to the nucleus and phosphorylates the FOXO3 transcription factor. On the contrary, PTEN dephosphorylates PIP3 to PIP2 while preventing the activation of the follicle. (B) Hippo pathway: Internal stresses or ovarian tissue fragmentations lead to the polymerization of globular actin (G-actin) to filamentous actin (F-Actin), causing disruption to the Hippo signaling pathway, which results in the expression of MTS1/2 and SAV1 complex. The latter is able to phosphorylate LATS1/2 (large tumor suppressor 1 and 2). LATS1/2 prevent the phosphorylation of YAP and TAZ, promoting their translocation into the nucleus. YAP/TAZ stimulate the transcription of downstream growth factors stimulators such as 1 CYR61/CCN1, CTGF/CCN2, and BIRC genes, resulting in primordial follicle activation and development.
